MNXR192381: 3,4-dihydroxyphenylacetate 2,3-dioxygenase

Reaction: 2-hydroxy-5-carboxymethylmuconate semialdehyde + H(+) = 3,4-dihydroxyphenylacetate + O2
Mass and charge balanced.
Compounds:
- 2-hydroxy-5-carboxymethylmuconate semialdehyde (MNXM1107919; chebi:58030), C8H6O6, charge -2, SMILES O=C/C(=C\C=C(/O)C(=O)[O-])CC(=O)[O-]
- H(+) (MNXM1; mnx:PROTON), H, charge 1, SMILES [H+]
- 3,4-dihydroxyphenylacetate (MNXM645; chebi:17612), C8H7O4, charge -1, SMILES O=C([O-])CC1=CC=C(O)C(O)=C1
- O2 (MNXM735438; chebi:15379), O2, charge 0, SMILES O=O
EC numbers: 1.13.11.15 (3,4-dihydroxyphenylacetate 2,3-dioxygenase)

The same reaction in each source database:
- Rhea 15633: 3,4-dihydroxyphenylacetate + O2 = 2-hydroxy-5-carboxymethylmuconate semialdehyde + H(+)
- SABIO-RK 3120: O2 + 3,4-Dihydroxyphenylacetate = 2-Hydroxy-5-carboxymethylmuconate semialdehyde
- VMH DHPDO: O2 + (3,4-dihydroxyphenyl)acetate => h + 5-Carboxymethyl-2-hydroxymuconate semialdehyde
